Isosorbide Dinitrate
Rattus norvegicus, Comparative Toxicogenomics Database, MeSH D007548

Effects on cell and tissue processes:
- Isosorbide Dinitrate inhibits the reaction [POMC results in increased regulation of blood pressure], in Cardiovascular System (PMID 15554453)
- Isosorbide Dinitrate results in decreased vasoconstriction, in Arteries (PMID 1530427)
